A KEGG ortholog group

Functional classification:
KEGG Orthology (KO) > Not Included in Pathway or Brite > Unclassified: metabolism > Energy metabolism

The ortholog described above: nitrogenase molybdenum-iron protein NifN
KEGG ortholog K02592
Symbol: nifN

Cross-references:
COG: COG2710
